Simvastatin (part 1 of 2)
Mus musculus, Comparative Toxicogenomics Database, MeSH D019821

Simvastatin results in increased expression of mRNA:
- Adrb1, Angptl4, Anpep, Atp6v1e1, Cflar, Chuk, Csn1s2a, Cspg4, Fkbp4, Id1, Klf16, Lbh, Myh6, Pdk4, Pomt1, Rpl39, Rps10, Sesn2, Slc38a4, Socs4, Tgfb1, Vdr (PMID 19262002)
- Col11a1, Col12a1, Col5a1, Col6a2, Fn1, Mmp13 (PMID 16274305)
- Abcb4, Abcg5, Apoa1, Scarb1 (PMID 21241519)
- Alpl, Ibsp, Runx2 (PMID 20417880)
- Smad1, Smad2, Smad3 (PMID 18310456)
- Abca1, Hmgcr (PMID 16282522)
- Alpi, S100a6 (PMID 14973129)
- Apom, Hnf1a (PMID 22160096)
- Bax, Fbxo32 (PMID 25300705)
- Col1a1, Col3a1 (PMID 10412775)
- Il12b, Tnf (PMID 15187114)
- Kdr, Vegfa (PMID 15572054)
- Nfe2l2, Nqo1 (PMID 30513525)
- Bcl2 (PMID 17241114)
- Bglap (PMID 12914771)
- Bmp2 (PMID 11162604)
- Dhcr24 (PMID 21987590)
- Hmox1 (PMID 17928392)
- Ldlr (PMID 22120639)
- Mstn (PMID 33034787)
- Nos2 (PMID 18540024)
- Pten (PMID 20060890)
- Sp7 (PMID 22058016)
- Trim63 (PMID 27734117)

Simvastatin results in decreased expression of mRNA:
- Ccl2, Pigc, Pitx2, Plk2, Xiap, Zfp810 (PMID 19262002)
- Col4a1, Fn1, Pdgfb, Pdgfrb, Plau (PMID 10412775)
- Cat, Gpx1, Sesn3, Sod2 (PMID 20883752)
- Cxcl1, Cxcl2, Itgam (PMID 21441352)
- Il13, Il4, Tnf (PMID 17169357)
- Abca1, Abcg1 (PMID 22120639)
- Tnfrsf1a, Tnfrsf1b (PMID 18310456)
- Bcl2 (PMID 25300705)
- F3 (PMID 12818400)
- Irf4 (PMID 33034787)
- Lep (PMID 19254925)
- Nos3 (PMID 11947894)
- Nr1h3 (PMID 22160096)
- Stat1 (PMID 17507688)

Simvastatin results in increased expression of protein:
- Adrb1, Cflar, Socs4 (PMID 19262002)
- Fbxo32, Mstn, Trim63 (PMID 33034787)
- Anxa1, S100a6 (PMID 14973129)
- Apoa1, Nos2 (PMID 18540024)
- Bglap, Spp1 (PMID 12914771)
- Ctnnb1, Sp7 (PMID 22058016)
- Fosl1, Scarb1 (PMID 20025956)
- Abca1 (PMID 21241519)
- Apoa4 (PMID 18224302)
- Apom (PMID 22160096)
- Bcl2 (PMID 17241114)
- Cd40lg (PMID 21330348)
- Dhcr24 (PMID 21987590)
- Hmox1 (PMID 17928392)
- Map1lc3b (PMID 23817226)
- Nos3 (PMID 15572054)
- Pten (PMID 20060890)
- Vegfa (PMID 18316203)

Simvastatin results in decreased expression of protein:
- Cd40, Cd40lg, Il13, Il4, Tnf, Vcam1 (PMID 17169357)
- Anxa3, Vim (PMID 14973129)
- Cxcl1, Cxcl2 (PMID 21330348)
- Cav1 (PMID 18224302)
- Egr1 (PMID 12818400)
- Flot1 (PMID 12628479)
- Irf4 (PMID 33034787)
- Itgam (PMID 21441352)
- Rela (PMID 18540024)
- Stat1 (PMID 17507688)
- Xiap (PMID 19262002)

Simvastatin results in decreased phosphorylation of protein:
- Akt1, Eif4ebp1, Mtor (PMID 22144680)
- Bad, Rps6, Rps6kb1 (PMID 27734117)
- Mapk1, Mapk3 (PMID 17169357)
- Foxo1 (PMID 33034787)
- Vasp (PMID 19332549)

Simvastatin results in increased phosphorylation of protein:
- Smad2, Smad3 (PMID 33034787)
- Akt1 (PMID 22082490)
- Foxo3 (PMID 20883752)
- Jun (PMID 15187114)
- Smad1 (PMID 20417880)
- Stk11 (PMID 19332549)

Simvastatin results in increased activity of protein:
- Casp3, Casp8 (PMID 20883752)
- Mapk8, Mapk9 (PMID 15187114)
- Lcat (PMID 21241519)
- Nr1i3 (PMID 15802384)
- Rac1 (PMID 19332549)

Simvastatin results in decreased activity of protein:
- Cdc42, Mmp2, Mmp9, Rac1, Rac2 (PMID 17169357)
- Stat1, Stat3 (PMID 19886038)

Simvastatin results in increased expression of:
- Bglap, Sp7 (PMID 20564244)
- Bmp2 (PMID 12914771)
- Foxp3 (PMID 20408897)
- Scarb1 (PMID 18981156)

Simvastatin affects the localization of protein:
- Foxo1 (PMID 33034787)
- Foxo3 (PMID 27734117)
- Rasgrf1 (PMID 20417880)

Simvastatin affects the expression of protein:
- Stat3, Stat5a, Stat6 (PMID 17507688)

Simvastatin results in increased cleavage of protein:
- Casp3, Parp1 (PMID 27734117)

Simvastatin affects the expression of mRNA:
- Ccl2 (PMID 12818400)

Simvastatin results in decreased expression of protein modified form:
- Cd40lg (PMID 21330348)

Simvastatin affects the methylation of promoter:
- Foxp3 (PMID 20408897)

Simvastatin results in decreased activity of:
- Hras (PMID 11914545)

Simvastatin results in increased expression of protein alternative form:
- Igf1r (PMID 17327694)

Simvastatin results in decreased expression of mRNA alternative form:
- Lep (PMID 19254925)

Simvastatin results in decreased secretion of protein:
- Lep (PMID 19254925)

Simvastatin results in increased expression of protein modified form:
- Mthfr (PMID 18540024)

Simvastatin results in increased localization of protein:
- Nfe2l2 (PMID 17928392)

Simvastatin results in decreased prenylation of protein:
- Rap1a (PMID 20018177)

Simvastatin affects the phosphorylation of protein:
- Rasgrf1 (PMID 20417880)

Simvastatin results in increased secretion of protein:
- Tnf (PMID 15187114)

Interactions in context:
- Simvastatin promotes the reaction [Lipopolysaccharides results in increased expression of ADIPOQ mRNA] (PMID 17641834)
- Simvastatin promotes the reaction [Lipopolysaccharides results in increased secretion of ADIPOQ protein] (PMID 17641834)
- farnesyl pyrophosphate inhibits the reaction [Simvastatin results in decreased phosphorylation of AKT1 protein] (PMID 33034787)
- FST protein inhibits the reaction [Simvastatin results in decreased phosphorylation of AKT1 protein] (PMID 33034787)
- geranylgeranyl pyrophosphate inhibits the reaction [Simvastatin results in decreased phosphorylation of AKT1 protein] (PMID 33034787)
- IGF1 protein inhibits the reaction [Simvastatin results in decreased phosphorylation of AKT1 protein] (PMID 27734117)
- Mevalonic Acid inhibits the reaction [Simvastatin results in decreased phosphorylation of AKT1 protein] (PMID 33034787)
- Simvastatin inhibits the reaction [IGF1 protein results in increased phosphorylation of AKT1 protein] (PMID 27734117)
- Simvastatin inhibits the reaction [IGF1 results in increased activity of AKT1 protein] (PMID 17327694)
- Simvastatin inhibits the reaction [Oxygen deficiency results in increased expression of AOC1 mRNA] (PMID 16373842)
- MTHFR gene mutant form inhibits the reaction [Simvastatin results in increased expression of APOA1 protein] (PMID 18540024)
- Simvastatin inhibits the reaction [[APOA4 protein co-treated with CBS protein] affects the abundance of Nitrogen Compounds] (PMID 18224302)
- Simvastatin promotes the reaction [[APOA4 protein co-treated with CBS protein] affects the expression of CAV1 protein] (PMID 18224302)
- APOE affects the susceptibility to Simvastatin (PMID 11947894)
- IGF1 protein inhibits the reaction [Simvastatin results in decreased phosphorylation of BAD protein] (PMID 27734117)
- CTNNB1 mutant form inhibits the reaction [Simvastatin results in increased expression of BGLAP protein] (PMID 22058016)
- DKK1 inhibits the reaction [Simvastatin results in increased expression of BGLAP mRNA] (PMID 22058016)
- farnesyl pyrophosphate inhibits the reaction [Simvastatin inhibits the reaction [TNF protein inhibits the reaction [BMP2 results in increased expression of RUNX2 mRNA]]] (PMID 18310456)
- geranylgeranyl pyrophosphate inhibits the reaction [Simvastatin inhibits the reaction [TNF protein inhibits the reaction [BMP2 results in increased expression of RUNX2 mRNA]]] (PMID 18310456)
- Simvastatin inhibits the reaction [BMP2 results in increased expression of RUNX2 mRNA] (PMID 18310456)
- Simvastatin inhibits the reaction [TNF inhibits the reaction [BMP2 results in increased phosphorylation of SMAD1 protein]] (PMID 18310456)
- Simvastatin inhibits the reaction [TNF inhibits the reaction [BMP2 results in increased phosphorylation of SMAD5 protein]] (PMID 18310456)
- Simvastatin inhibits the reaction [TNF inhibits the reaction [BMP2 results in increased phosphorylation of SMAD9 protein]] (PMID 18310456)
- Simvastatin inhibits the reaction [TNF protein inhibits the reaction [BMP2 results in increased expression of RUNX2 mRNA]] (PMID 18310456)
- Simvastatin inhibits the reaction [Oxygen deficiency results in decreased expression of CALB1 mRNA] (PMID 16373842)
- Acetylcysteine inhibits the reaction [Simvastatin results in increased activity of CASP3 protein] (PMID 20883752)
- [Glucose deficiency co-treated with Simvastatin] results in increased cleavage of CASP3 protein (PMID 17928392)
- IGF1 protein inhibits the reaction [Simvastatin results in increased cleavage of CASP3 protein] (PMID 27734117)
- [Lipopolysaccharides co-treated with Simvastatin] results in increased activity of CASP3 protein (PMID 16325779)
- zinc protoporphyrin inhibits the reaction [[Glucose deficiency co-treated with Simvastatin] results in increased cleavage of CASP3 protein] (PMID 17928392)
- Acetylcysteine inhibits the reaction [Simvastatin results in increased activity of CASP8 protein] (PMID 20883752)
- Simvastatin inhibits the reaction [Bleomycin results in increased expression of CCN2 mRNA] (PMID 19080365)
- Simvastatin inhibits the reaction [Bleomycin results in increased expression of CCN2 protein] (PMID 19080365)
- geranylgeranyl pyrophosphate inhibits the reaction [Simvastatin inhibits the reaction [IFNG results in increased expression of CD40 mRNA]] (PMID 17507688)
- geranylgeranyl pyrophosphate inhibits the reaction [Simvastatin inhibits the reaction [IFNG results in increased expression of CD40 protein]] (PMID 17507688)
- Mevalonic Acid inhibits the reaction [Simvastatin inhibits the reaction [IFNG results in increased expression of CD40 mRNA]] (PMID 17507688)
- Mevalonic Acid inhibits the reaction [Simvastatin inhibits the reaction [IFNG results in increased expression of CD40 protein]] (PMID 17507688)
- Simvastatin inhibits the reaction [IFNG promotes the reaction [STAT1 binds to CD40 promoter]] (PMID 17507688)
- Simvastatin inhibits the reaction [IFNG results in increased expression of CD40 mRNA] (PMID 17507688)
- Simvastatin inhibits the reaction [IFNG results in increased expression of CD40 protein] (PMID 17507688)
- Simvastatin promotes the reaction [IFNG promotes the reaction [RELA binds to CD40 promoter]] (PMID 17507688)
- CTNNB1 mutant form inhibits the reaction [Simvastatin results in increased expression of SP7 protein] (PMID 22058016)
- Simvastatin inhibits the reaction [[Dietary Fats co-treated with Cholesterol, Dietary] results in increased expression of CTSS mRNA] (PMID 20835264)
- Simvastatin inhibits the reaction [[Dietary Fats co-treated with Cholesterol, Dietary] results in increased expression of CTSS protein] (PMID 20835264)
- Simvastatin inhibits the reaction [lipopolysaccharide, E coli O55-B5 results in increased expression of CXCL10 mRNA] (PMID 15187114)
- Simvastatin inhibits the reaction [lipopolysaccharide, E coli O55-B5 results in increased secretion of CXCL10 protein] (PMID 15187114)
- Simvastatin inhibits the reaction [TNF results in increased expression of CXCL15 mRNA] (PMID 17178392)
- Simvastatin inhibits the reaction [Oxygen deficiency results in increased expression of DBP mRNA] (PMID 16373842)
- Simvastatin inhibits the reaction [DHCR7 mutant form results in increased abundance of 7-dehydrocholesterol] (PMID 16446309)
- DKK1 inhibits the reaction [Simvastatin results in increased expression of RUNX2 mRNA] (PMID 22058016)
- DKK1 inhibits the reaction [Simvastatin results in increased expression of SP7 mRNA] (PMID 22058016)
- IGF1 protein inhibits the reaction [Simvastatin results in decreased phosphorylation of EIF4EBP1 protein] (PMID 27734117)
- FST protein inhibits the reaction [Simvastatin results in increased expression of FBXO32 mRNA] (PMID 33034787)
- FST protein inhibits the reaction [Simvastatin results in increased expression of FBXO32 protein] (PMID 33034787)
- IGF1 protein inhibits the reaction [Simvastatin results in increased expression of FBXO32 mRNA] (PMID 27734117)
- FOS inhibits the reaction [Simvastatin results in increased expression of IL12B mRNA] (PMID 15187114)
- Simvastatin affects the reaction [lipopolysaccharide, E coli O55-B5 promotes the reaction [JUN protein binds to JUNB protein binds to FOS protein binds to FOSB protein binds to FOSL2 protein]] (PMID 15187114)
- Simvastatin inhibits the reaction [lipopolysaccharide, E coli O55-B5 results in increased expression of FOS protein] (PMID 15187114)
- farnesyl pyrophosphate inhibits the reaction [Simvastatin results in decreased phosphorylation of FOXO1 protein] (PMID 33034787)
- geranylgeranyl pyrophosphate inhibits the reaction [Simvastatin results in decreased phosphorylation of and affects the localization of FOXO1 protein] (PMID 33034787)
- Mevalonic Acid inhibits the reaction [Simvastatin results in decreased phosphorylation of and affects the localization of FOXO1 protein] (PMID 33034787)
- Acetylcysteine inhibits the reaction [Simvastatin results in increased phosphorylation of FOXO3 protein] (PMID 20883752)
- IGF1 protein inhibits the reaction [Simvastatin affects the localization of FOXO3 protein] (PMID 27734117)
- IL2 affects the reaction [Simvastatin results in increased expression of FOXP3] (PMID 20408897)
- Mevalonic Acid inhibits the reaction [Simvastatin results in increased expression of FOXP3] (PMID 20408897)
- FST protein inhibits the reaction [Simvastatin results in decreased phosphorylation of MTOR protein] (PMID 33034787)
- FST protein inhibits the reaction [Simvastatin results in decreased phosphorylation of RPS6KB1 protein] (PMID 33034787)
- FST protein inhibits the reaction [Simvastatin results in increased expression of TRIM63 mRNA] (PMID 33034787)
- FST protein inhibits the reaction [Simvastatin results in increased expression of TRIM63 protein] (PMID 33034787)
- FST protein inhibits the reaction [Simvastatin results in increased phosphorylation of SMAD2 protein] (PMID 33034787)
- FST protein inhibits the reaction [Simvastatin results in increased phosphorylation of SMAD3 protein] (PMID 33034787)
- GJA1 protein affects the reaction [Simvastatin results in increased susceptibility to Etoposide] (PMID 23978459)
- Simvastatin affects the localization of and results in decreased phosphorylation of GJA1 protein (PMID 23978459)
- Colesevelam Hydrochloride promotes the reaction [Simvastatin results in increased expression of HMGCR mRNA] (PMID 22120639)
- Glucose deficiency promotes the reaction [Simvastatin results in increased expression of HMOX1 mRNA] (PMID 17928392)
- Glucose deficiency promotes the reaction [Simvastatin results in increased expression of HMOX1 protein] (PMID 17928392)
- HMOX1 gene mutant form results in increased susceptibility to Simvastatin (PMID 21910007)
- NFE2L2 mutant form inhibits the reaction [Glucose deficiency promotes the reaction [Simvastatin results in increased expression of HMOX1 mRNA]] (PMID 17928392)
- [Simvastatin co-treated with Lipopolysaccharides] results in increased expression of HMOX1 protein (PMID 18073186, 21925249)
- [[Simvastatin co-treated with Lipopolysaccharides] results in increased expression of HMOX1 protein] which affects the localization of RELA protein (PMID 18073186)
- [[Simvastatin co-treated with Lipopolysaccharides] results in increased expression of HMOX1 protein] which results in increased abundance of Superoxides (PMID 18073186)
- [[Simvastatin co-treated with Lipopolysaccharides] results in increased expression of HMOX1 protein] which results in increased phosphorylation of NFKBIA protein (PMID 18073186)
- zinc protoporphyrin inhibits the reaction [Glucose deficiency promotes the reaction [Simvastatin results in increased expression of HMOX1 protein]] (PMID 17928392)
- zinc protoporphyrin inhibits the reaction [[Simvastatin co-treated with Lipopolysaccharides] results in increased expression of HMOX1 protein] (PMID 21925249)
- Simvastatin inhibits the reaction [IFNG results in increased expression of IRF1 mRNA] (PMID 17507688)
- Simvastatin inhibits the reaction [IFNG results in increased phosphorylation of STAT1 protein] (PMID 17507688)
- Simvastatin promotes the reaction [IFNG results in increased expression of PTGS2] (PMID 19886038)
- IGF1 protein inhibits the reaction [Simvastatin results in decreased phosphorylation of RPS6KB1 protein] (PMID 27734117)
- IGF1 protein inhibits the reaction [Simvastatin results in decreased phosphorylation of RPS6 protein] (PMID 27734117)
- IGF1 protein inhibits the reaction [Simvastatin results in increased cleavage of PARP1 protein] (PMID 27734117)
- IGF1 protein inhibits the reaction [Simvastatin results in increased expression of TRIM63 mRNA] (PMID 27734117)
- [Simvastatin co-treated with NVP-AEW541] inhibits the reaction [IGF1 protein results in increased phosphorylation of IGF1R protein] (PMID 27734117)
- Simvastatin inhibits the reaction [IGF1 protein results in increased phosphorylation of IGF1R protein] (PMID 27734117)
- Simvastatin inhibits the reaction [IGF1 protein results in increased phosphorylation of IRS1 protein] (PMID 27734117)
- Simvastatin inhibits the reaction [IGF1 results in increased activity of MAPK1 protein] (PMID 17327694)
- Simvastatin inhibits the reaction [IGF1 results in increased activity of MAPK3 protein] (PMID 17327694)
- Simvastatin promotes the reaction [Lipopolysaccharides results in increased expression of IL10 protein] (PMID 21925249)
- JUN promotes the reaction [Simvastatin results in increased expression of IL12B mRNA] (PMID 15187114)
- Simvastatin promotes the reaction [lipopolysaccharide, E coli O55-B5 results in increased expression of IL12B mRNA] (PMID 15187114)
- Simvastatin promotes the reaction [lipopolysaccharide, E coli O55-B5 results in increased expression of IL12B protein] (PMID 15187114)
- Simvastatin promotes the reaction [Pam(3)CSK(4) peptide results in increased expression of IL12B protein] (PMID 15187114)
- Simvastatin promotes the reaction [resiquimod results in increased expression of IL12B protein] (PMID 15187114)
- [Lipopolysaccharides co-treated with Simvastatin] results in increased expression of IL16 mRNA (PMID 15665042)
- geranylgeranyl pyrophosphate inhibits the reaction [Simvastatin promotes the reaction [[Lipopolysaccharides co-treated with TNF] results in increased expression of IL6 protein]] (PMID 17729120)
- Mevalonic Acid inhibits the reaction [Simvastatin promotes the reaction [[Lipopolysaccharides co-treated with TNF] results in increased expression of IL6 protein]] (PMID 17729120)
- Simvastatin inhibits the reaction [Lipopolysaccharides results in increased expression of IL6 mRNA] (PMID 15665042, 17641834, 18504409)
- Simvastatin inhibits the reaction [Lipopolysaccharides results in increased expression of IL6 protein] (PMID 17641834, 18504409)
- Simvastatin promotes the reaction [[Lipopolysaccharides co-treated with TNF] results in increased expression of IL6 protein] (PMID 17729120)
- geranylgeranyl pyrophosphate inhibits the reaction [Simvastatin results in decreased expression of IRF4 mRNA] (PMID 33034787)
- geranylgeranyl pyrophosphate inhibits the reaction [Simvastatin results in decreased expression of IRF4 protein] (PMID 33034787)
- IRF4 protein inhibits the reaction [Simvastatin results in increased expression of MSTN mRNA] (PMID 33034787)
- IRF4 protein inhibits the reaction [Simvastatin results in increased expression of MSTN protein] (PMID 33034787)
- Mevalonic Acid inhibits the reaction [Simvastatin results in decreased expression of IRF4 mRNA] (PMID 33034787)
